# References for The Phosphate Transporter Regulator Tmem174 (Tmem174) Family (TC 8.A.193)

Gaither, M.R., G.A. Gkafas, M. de Jong, F. Sarigol, F. Neat, T. Regnier, D. Moore, D.R. GrÓ§cke, N. Hall, X. Liu, J. Kenny, A. Lucaci, M. Hughes, S. Haldenby, and A.R. Hoelzel. (2018). Genomics of habitat choice and adaptive evolution in a deep-sea fish. Nat Ecol Evol 2: 680-687.
Sasaki, S., Y. Shiozaki, A. Hanazaki, M. Koike, K. Tanifuji, M. Uga, K. Kawahara, I. Kaneko, Y. Kawamoto, P. Wiriyasermkul, T. Hasegawa, N. Amizuka, K.I. Miyamoto, S. Nagamori, Y. Kanai, and H. Segawa. (2022). Tmem174, a regulator of phosphate transporter prevents hyperphosphatemia. Sci Rep 12: 6353.